Candidate Homo sapiens genes, from OCR of the figure and alias matching: SLC7A11, BBC3, PMAIP1, BAX, CDKN1A, TP53, GSDMD, CASP1, IL1B, CP, MTOR, PDK1, EGFR, BRCA1

Caption: Copper is closely associated with the activation of cancer signalling pathways. Copper overload induces cellular pyroptosis by increasing the production of reactive oxygen species, which in turn induces cellular pyroptosis. In addition, it can also induce the process of apoptosis by activating TP53. Activation of mTOR through PI3K/AKT causes the onset of the cellular autophagy process. The occurrence of the cellular ferroptosis process can likewise be induced by affecting HIF‐1α
Paper: Copper Homeostasis, Emerging Central Players in Cancer Immunotherapy. Chengxin Chen, et al. J Cell Mol Med. 2025 Oct;29(19). PMC12516233, F5
Pathway figure: Copper is closely associated with the activation of cancer signalling pathways
